HTR2B
Organism: Homo sapiens
Protein name: 5-hydroxytryptamine receptor 2B

Ligands in cell-cell communication lists:
1. TPH1 (Tryptophan 5-hydroxylase 1): listed by CellTalkDB, HPMR (via LIANA), LIANA consensus, LRdb, NicheNet v1, NicheNet v2, OmniPath ligrecextra, iTALK; stimulation; PMID 32196115, 10953292
2. DDC (Aromatic-L-amino-acid decarboxylase): listed by OmniPath ligrecextra, Pavlicev 2017
3. Serotonin: listed by MEBOCOST, MetaLinksDB; metabolite receptor; metabolite activation; metabolite binding; score 997; PMID 20581837, 34618686
4. (-)-Morphine: listed by MetaLinksDB; metabolite binding; score 382
5. 13-cis-Retinoic acid: listed by MetaLinksDB; metabolite binding; score 304
6. 2-Arachidonyl Glycerol ether: listed by MetaLinksDB; metabolite binding; score 205
7. 5-HT (made or released through TPH1+SLC18A1): listed by CellPhoneDB v5; Signaling by Serotonin; ligand-receptor
8. 5-HT (made or released through TPH1+SLC18A2): listed by CellPhoneDB v5; Signaling by Serotonin; ligand-receptor
9. 5-HT (made or released through TPH1+SLC6A4): listed by CellPhoneDB v5; Signaling by Serotonin; ligand-receptor
10. 5-HT (made or released through TPH2+SLC18A1): listed by CellPhoneDB v5; Signaling by Serotonin; ligand-receptor
11. 5-HT (made or released through TPH2+SLC18A2): listed by CellPhoneDB v5; Signaling by Serotonin; ligand-receptor
12. 5-HT (made or released through TPH2+SLC6A4): listed by CellPhoneDB v5; Signaling by Serotonin; ligand-receptor
13. 5-HT-DOPA (made or released through DDC): listed by CellChatDB v2; SerotoninDopamin signalling; non-protein signaling
14. 5HT (made or released through TPH1+TPH2+DDC+SLC18A1+SLC18A2): listed by NeuronChatDB; Neurotransmitter
15. AGT (Angiotensinogen): listed by NicheNet v1; predicted
16. ANXA1 (Annexin A1): listed by NicheNet v1; predicted
17. APP (Amyloid-beta precursor protein): listed by NicheNet v1; predicted
18. AVP (Vasopressin-neurophysin 2-copeptin): listed by NicheNet v1; predicted
19. Acetaldehyde: listed by MetaLinksDB; metabolite binding; score 322
20. Acetylcholine: listed by MetaLinksDB; metabolite activation; score 932
21. Adenosine: listed by MetaLinksDB; metabolite binding; score 237
22. Alfentanil: listed by MetaLinksDB; metabolite binding; score 273
23. Amitriptyline: listed by MetaLinksDB; metabolite binding; score 677
24. Amoxapine: listed by MetaLinksDB; metabolite binding; score 951; metabolite inhibition
25. Amphetamine: listed by MetaLinksDB; metabolite binding; score 487
26. Anandamide: listed by MetaLinksDB; metabolite binding; score 211
27. CCK (Cholecystokinin): listed by NicheNet v1; predicted
28. Carvedilol: listed by MetaLinksDB; metabolite binding; score 710
29. Chlorpromazine: listed by MetaLinksDB; metabolite binding; score 816
30. Ciprofloxacin: listed by MetaLinksDB; metabolite binding; score 282
31. Clenbuterol: listed by MetaLinksDB; metabolite binding; score 276
32. Cyclohexylamine: listed by MetaLinksDB; metabolite binding; score 377
33. D-Mannose: listed by MetaLinksDB; metabolite binding; score 322
34. Deoxycorticosterone: listed by MetaLinksDB; metabolite binding; score 945
35. Desipramine: listed by MetaLinksDB; metabolite binding; score 604
36. Dopamine: listed by MetaLinksDB; metabolite activation; metabolite binding; score 514; score 516
37. Doxepin: listed by MetaLinksDB; metabolite binding; score 800; metabolite inhibition
38. EDN1 (Endothelin-1): listed by NicheNet v1; predicted
39. EDN2 (Endothelin-2): listed by NicheNet v1; predicted
40. EDN3 (Endothelin-3): listed by NicheNet v1; predicted
41. F2 (Prothrombin): listed by NicheNet v1; predicted
42. GAST (Gastrin): listed by NicheNet v1; predicted
43. GCG (Pro-glucagon): listed by NicheNet v1; predicted
44. GHRL (Appetite-regulating hormone): listed by NicheNet v1; predicted
45. GNRH1 (Progonadoliberin-1): listed by NicheNet v1; predicted
46. GRP (Gastrin-releasing peptide): listed by NicheNet v1; predicted
47. Glycine: listed by MetaLinksDB; metabolite binding; score 283
48. HCRT (Hypocretin neuropeptide precursor): listed by NicheNet v1; predicted
49. Histamine: listed by MetaLinksDB; metabolite binding; score 943; metabolite activation
50. Hydrogen: listed by MetaLinksDB; metabolite binding; score 937
51. KISS1 (Metastasis-suppressor KiSS-1): listed by NicheNet v1; predicted
52. KNG1 (Kininogen-1): listed by NicheNet v1; predicted
53. Maprotiline: listed by MetaLinksDB; metabolite binding; score 474
54. NMB (Neuromedin-B): listed by NicheNet v1; predicted
55. NMS (Neuromedin-S): listed by NicheNet v1; predicted
56. NMU (Neuromedin-U): listed by NicheNet v1; predicted
57. NPFF (Pro-FMRFamide-related neuropeptide FF): listed by NicheNet v1; predicted
58. NPS (Neuropeptide S): listed by NicheNet v1; predicted
59. NTS (Neurotensin/neuromedin N): listed by NicheNet v1; predicted
60. Norepinephrine: listed by MetaLinksDB; metabolite binding; score 937
61. Nortriptyline: listed by MetaLinksDB; metabolite binding; score 653
62. OXT (Oxytocin-neurophysin 1 proprotein): listed by NicheNet v1; predicted
63. Oxymetazoline: listed by MetaLinksDB; metabolite binding; score 917
64. PA(16:0/16:0): listed by MetaLinksDB; metabolite binding; score 322
65. PE(16:0/16:0): listed by MetaLinksDB; metabolite binding; score 322
66. PMCH (Pro-MCH): listed by NicheNet v1; predicted
67. PROK1 (Prokineticin-1): listed by NicheNet v1; predicted
68. PROK2 (Prokineticin-2): listed by NicheNet v1; predicted
69. Palmitic acid: listed by MetaLinksDB; metabolite binding; score 945; metabolite activation
70. Polyoxyethylene 40 monostearate: listed by MetaLinksDB; metabolite binding; score 287
71. Prazosin: listed by MetaLinksDB; metabolite binding; score 484
72. Prostaglandin E1: listed by MetaLinksDB; metabolite binding; score 271
73. Prostaglandin E2: listed by MetaLinksDB; metabolite binding; score 928
74. QRFP (Orexigenic neuropeptide QRFP): listed by NicheNet v1; predicted
75. Retinal: listed by MetaLinksDB; metabolite binding; score 322
76. SAA1 (Serum amyloid A-1 protein): listed by NicheNet v1; predicted
77. SLC18A1+TPH1: listed by OmniPath ligrecextra; PMID 23328530
78. SLC18A1+TPH2: listed by OmniPath ligrecextra; PMID 23328530
79. SLC18A2+TPH1: listed by OmniPath ligrecextra; PMID 23328530
80. SLC18A2+TPH2: listed by OmniPath ligrecextra; PMID 23328530
81. SLC6A4+TPH1: listed by OmniPath ligrecextra; PMID 23328530
82. SLC6A4+TPH2: listed by OmniPath ligrecextra; PMID 23328530
83. SerotoninDopamin (made or released through DDC): listed by CellPhoneDB v5; Signaling by Serotonin/Dopamine; ligand-receptor
84. TAC1 (Protachykinin-1): listed by NicheNet v1; predicted
85. TAC3 (Tachykinin-3): listed by NicheNet v1; predicted
86. TPH1+SLC18A1: listed by CellChatDB v2; 5-HT signalling; non-protein signaling; PMID 23328530
87. TPH1+SLC18A2: listed by CellChatDB v2; 5-HT signalling; non-protein signaling; PMID 23328530
88. TPH1+SLC6A4: listed by CellChatDB v2; 5-HT signalling; non-protein signaling; PMID 23328530
89. TPH2+SLC18A1: listed by CellChatDB v2; 5-HT signalling; non-protein signaling; PMID 23328530
90. TPH2+SLC18A2: listed by CellChatDB v2; 5-HT signalling; non-protein signaling; PMID 23328530
91. TPH2+SLC6A4: listed by CellChatDB v2; 5-HT signalling; non-protein signaling; PMID 23328530
92. TRH (Pro-thyrotropin-releasing hormone): listed by NicheNet v1; predicted
93. Tamsulosin: listed by MetaLinksDB; metabolite binding; score 325
94. Thioproperazine: listed by MetaLinksDB; metabolite binding; score 275
95. Thromboxane A2: listed by MetaLinksDB; metabolite inhibition; score 921
96. Thymidine: listed by MetaLinksDB; metabolite binding; score 205
97. Trazodone: listed by MetaLinksDB; metabolite binding; score 924
98. Trehalose: listed by MetaLinksDB; metabolite binding; score 322
99. UTS2 (Urotensin-2): listed by NicheNet v1; predicted
100. UTS2B (Urotensin-2B): listed by NicheNet v1; predicted
101. Uridine 5'-diphosphate: listed by MetaLinksDB; metabolite binding; score 917
102. Valsartan: listed by MetaLinksDB; metabolite binding; score 417; metabolite activation
103. XCL1 (Lymphotactin): listed by NicheNet v1; predicted
104. XCL2 (Cytokine SCM-1 beta): listed by NicheNet v1; predicted
105. all-trans-Retinoic acid: listed by MetaLinksDB; metabolite binding; score 375
106. beta-Ionone: listed by MetaLinksDB; metabolite binding; score 322